Drug: Pantethine (JP19)
KEGG drug D01234
Also called: Pantosin (TN)

## Properties
* Formula: C22H42N4O8S2
* Exact mass: 554.2444
* Mol weight: 554.73

## Efficacy
* Supplement (pantothenic acid)

## Class
* Hypolipidemic agent
* DG01946  Hypolipidemic agent

## Classification
* Anatomical Therapeutic Chemical (ATC) classification > A ALIMENTARY TRACT AND METABOLISM > A11 VITAMINS > A11H OTHER PLAIN VITAMIN PREPARATIONS > A11HA Other plain vitamin preparations > A11HA32 Pantethine
* Therapeutic category of drugs in Japan > 3  Agents affecting metabolism > 31  Vitamins > 313  Vitamin B preparations > 3133  Pantothenic acids
* Classification of Japanese OTC drugs > Agents for circulatory system and blood > 23 Arteriosclerosis drugs (incl. linoleate and lecithin based drugs)
* Risk category of Japanese OTC drugs > Third-class OTC drugs > Inorganic and organic chemicals > Pantethine
* Drug groups > Hypolipidemic agent > DG01946  Hypolipidemic agent
* Drug classes > Cardiovascular agent > DG01946  Hypolipidemic agent
* Drugs listed in the Japanese Pharmacopoeia > Chemicals

## Comment
* Same as: C12661
* Therapeutic category: 3133
* ATC code: A11HA32
* Product: D01234<JP>

## Cross-references
* CAS: 16816-67-4
* PubChem: 7848297
* ChEBI: 181909 31959
* LigandBox: D01234
* J-GLOBAL: J9.880I J9.893K
